Regulon: PerR regulon
Organism: Lactobacillus sakei subsp. sakei 23K
Source: RegPrecise 3
Regulator type: Transcription factor
Regulation mode: repressor
Size: 5 genes in 4 operons
Method: comparative genomics reconstruction; positions are relative to the first gene's start codon
Biological process: Manganese homeostasis; Oxidative stress response; Iron homeostasis
Effector: Iron ion, (Fe2+); Manganese ion, (Mn2+); Hydrogen peroxide
Regulator family: FUR
Regulator locus tag: LSA0109
Regulog: PerR - Lactobacillaceae

Regulated operons:
Operon perR
  Site: TGATAATGATTATCA at -38 (score 4.7)
  perR (LSA0466): Peroxide stress response transcriptional regulator PerR, Fur family
Operon npr
  Site: TTGTAATAATTATTA at -61 (score 5)
  npr (LSA0575): NADH peroxidase (EC 1.11.1.1)
Operon pcl2-pcl1
  Site: TTATAATGGTTATAA at -43 (score 5.6)
  pcl2 (LSA1194): Predicted membrane protein
  pcl1 (LSA1195): Predicted membrane protein
Operon cadA
  Site: TGATAATAATTCTAA at -65 (score 5.3)
  cadA (LSA0969): Predicted cation-transporting ATP-ase
